Glycolysis in Lymnaea stagnalis (Great pond snail) (Helix stagnalis)

Class: Carbohydrate degradation

Sub-pathway: D-glyceraldehyde 3-phosphate and glycerone phosphate from D-glucose
Step 4 of 4: Fructose-bisphosphate aldolase, UniProt P91759, EC 4.1.2.13
  beta-D-fructose 1,6-bisphosphate = D-glyceraldehyde 3-phosphate + dihydroxyacetone phosphate [RHEA:14729]
